Organism: Homo sapiens

Regulation collected from pathway and interaction resources:
1. ADIPOQ (Adiponectin) acts on [this gene product] [CellTalkDB, HuRI; PMID 32103204]

Intercellular roles and location: cell surface, extracellular, plasma membrane, plasma membrane transmembrane, receptor, transmembrane

Target: GPR42
Identifier: O15529
Protein name: G protein-coupled receptor 42